3-keto steroid reductase
KEGG ortholog K09827
Symbol: ERG27
EC: 1.1.1.270

Reactions catalysed:
- 3-Keto-4-methylzymosterol + NADPH + H+ <=> 4alpha-Methylzymosterol + NADP+ (R07495)
- Zymosterone + NADPH + H+ <=> Zymosterol + NADP+ (R12405)

Pathways:
- Steroid biosynthesis (map00100)
- Metabolic pathways (map01100)
- Biosynthesis of secondary metabolites (map01110)

Modules:
- Ergocalciferol biosynthesis, FPP => ergosterol/ergocalciferol (M00102)

Functional classification:
- Enzymes > 1. Oxidoreductases > 1.1  Acting on the CH-OH group of donors > 1.1.1  With NAD+ or NADP+ as acceptor > 1.1.1.270  3beta-hydroxysteroid 3-dehydrogenase

Genes in model organisms:
- Saccharomyces cerevisiae (budding yeast): ERG27
- Schizosaccharomyces pombe (fission yeast): erg27

Cross-references:
- COG: COG1028
- GO: 0050576

References:
- Gachotte D et al. Characterization of the Saccharomyces cerevisiae ERG27 gene encoding the 3-keto reductase involved in C-4 sterol demethylation. Proc Natl Acad Sci U S A 96:12655-60 (1999) doi:10.1073/pnas.96.22.12655
